Xuebijing
Mus musculus, Comparative Toxicogenomics Database, MeSH C549376

Xuebijing results in decreased expression of mRNA:
- Bax, Cat, Fasn, Il2, Nos3 (PMID 37816419)

Xuebijing results in decreased secretion of protein:
- Got1, Gpt, Il1b, Il6, Tnf (PMID 37816419)

Xuebijing results in decreased expression of protein:
- Bax, Nfkbia (PMID 37816419)

Xuebijing results in increased expression of protein:
- Bcl2 (PMID 37816419)

Xuebijing results in increased expression of mRNA:
- Odc1 (PMID 37816419)

Interactions in context:
- Xuebijing inhibits the reaction [Paraquat results in increased expression of ACTA2 protein] (PMID 32462952)
- Xuebijing inhibits the reaction [Paraquat results in increased expression of CTNNB1 mRNA] (PMID 32462952)
- Xuebijing inhibits the reaction [Paraquat results in increased expression of CTNNB1 protein] (PMID 32462952)
- Xuebijing inhibits the reaction [Paraquat results in decreased expression of MIR140 mRNA] (PMID 32462952)
- Xuebijing inhibits the reaction [Paraquat results in increased expression of MMP9 protein] (PMID 32462952)
- Xuebijing results in decreased expression of and results in decreased phosphorylation of RELA protein (PMID 37816419)
- Xuebijing inhibits the reaction [Paraquat results in increased expression of SMAD2 mRNA] (PMID 32462952)
- Xuebijing inhibits the reaction [Paraquat results in increased phosphorylation of SMAD2 protein] (PMID 32462952)
- Xuebijing inhibits the reaction [Paraquat results in increased expression of SMAD3 mRNA] (PMID 32462952)
- Xuebijing inhibits the reaction [Paraquat results in increased phosphorylation of SMAD3 protein] (PMID 32462952)
- Xuebijing inhibits the reaction [Paraquat results in increased expression of TGFB1 mRNA] (PMID 32462952)
- Xuebijing inhibits the reaction [Paraquat results in increased expression of TGFB1 protein] (PMID 32462952)
- Xuebijing inhibits the reaction [Paraquat results in increased expression of WNT1 mRNA] (PMID 32462952)
- Xuebijing inhibits the reaction [Paraquat results in increased expression of WNT1 protein] (PMID 32462952)
